Miscellaneous in Homo sapiens
Subsystem of Bordbar2011_TissueSpecific-Myocyte_MetablicNetwork (BioModels MODEL1111070002), a genome-scale metabolic model of Homo sapiens. It holds 1 reaction and 11 genes.

1. carbonate dehydratase (HCO3 equilibration reaction) (HCO3E), EC 4.2.1.1
   CO2 + H2O <=> H+ + Bicarbonate  (cytoplasm)
   Genes: NM_000067.1 or NM_000717.2 or NM_001014435.1 or NM_001216.1 or NM_206925.1 or NM_005182.2 or NM_198584.1 or NM_001218.3 or NM_001738.1 or NM_012113.1 or NM_005181.2

Genes: NM_000067.1, NM_000717.2, NM_001014435.1, NM_001216.1, NM_206925.1, NM_005182.2, NM_198584.1, NM_001218.3, NM_001738.1, NM_012113.1, NM_005181.2